MNXR206414: reaction in the MetaNetX namespace

Reaction: 2-formamido-N(1)-(5-O-phospho-beta-D-ribosyl)acetamidine + ATP = 5-amino-1-(5-phospho-D-ribosyl)imidazole + 2 H(+) + ADP + phosphate
Mass and charge balanced.
Compounds:
- 2-formamido-N(1)-(5-O-phospho-beta-D-ribosyl)acetamidine (MNXM1363644; chebi:147287), C8H15N3O8P, charge -1, SMILES [NH2+]=C(CNC=O)N[C@@H]1O[C@H](COP(=O)([O-])[O-])[C@@H](O)[C@H]1O
- ATP (MNXM3; chebi:30616), C10H12N5O13P3, charge -4, SMILES NC1=NC=NC2=C1N=CN2[C@@H]1O[C@H](COP(=O)([O-])OP(=O)([O-])OP(=O)([O-])[O-])[C@@H](O)[C@H]1O
- 5-amino-1-(5-phospho-D-ribosyl)imidazole (MNXM1560556; vmhM:air), C8H12N3O7P, charge -2, SMILES NC1=CN=CN1C1O[C@@H](COP(=O)([O-])[O-])[C@H](O)[C@@H]1O
- H(+) (MNXM1; mnx:PROTON), H, charge 1, SMILES [H+]
- ADP (MNXM40333; chebi:456216), C10H12N5O10P2, charge -3, SMILES NC1=NC=NC2=C1N=CN2[C@@H]1O[C@H](COP(=O)([O-])OP(=O)([O-])[O-])[C@@H](O)[C@H]1O
- phosphate (MNXM9; chebi:43474), HO4P, charge -2, SMILES [H]OP(=O)([O-])[O-]

The same reaction in each source database:
- VMH PRAIS: ATP + 2-(Formamido)-N1-(5-phospho-D-ribosyl)acetamidine => 2 h + ADP + hydrogenphosphate + 5-amino-1-(5-phospho-D-ribosyl)imidazole
- VMH r0666: ATP + 2-(Formamido)-N1-(5-phospho-D-ribosyl)acetamidine => 2 h + ADP + hydrogenphosphate + 5-amino-1-(5-phospho-D-ribosyl)imidazole
